Enolase (gene ENO, UniProt A6L3M9, HMDBP13194); also called 2-phospho-D-glycerate hydro-lyase, 2-phosphoglycerate dehydratase

Organism: Phocaeicola vulgatus ATCC 8482
EC: 4.2.1.11
Specific function: Catalyzes the reversible conversion of 2-phosphoglycerate into phosphoenolpyruvate. It is essential for the degradation of carbohydrates via glycolysis.
Domains: Enolase_C (PF00113), Enolase_N (PF03952)

Pathways:
Biosynthesis of amino acids (map01230); Biosynthesis of secondary metabolites (map01110); Carbon metabolism (map01200); glycolysis; Glycolysis / Gluconeogenesis (map00010); Methane metabolism (map00680); Microbial metabolism in diverse environments (map01120); RNA degradation (map03018)

Gene Ontology:
Biological process: glycolysis
Cellular component: cell surface; extracellular region; phosphopyruvate hydratase complex
Molecular function: magnesium ion binding; phosphopyruvate hydratase activity

References:
PMID 17579514